probable protease (PA3913); also called yhbU

Organism: Pseudomonas aeruginosa PAO1
Location: Cytoplasmic
General function: proteolysis
Specific function: peptidase activity

Reactions
a protein + H2O => n a peptide
a protein + H2O => a peptide
an oligopeptide + H2O => a peptide

Gene Ontology
Function: peptidase activity
Process: proteolysis